Receptor: Gpnmb
Organism: Mus musculus
Protein name: Transmembrane glycoprotein NMB

Ligands in cell-cell communication lists:
Adam10 (Disintegrin and metalloproteinase domain-containing protein 10): listed by CellTalkDB, LIANA mouse consensus; PMID 29519253